Plasminogen (gene PLG, UniProt P00747, HMDBP01984, locus 6q26); also called Activation peptide, Angiostatin, Plasmin heavy chain A, Plasmin heavy chain A, short form, Plasmin light chain B

Organism: Homo sapiens
Type: enzyme
EC: 3.4.21.7
Location: Secreted
General function: Involved in serine-type endopeptidase activity
Specific function: Angiostatin is an angiogenesis inhibitor that blocks neovascularization and growth of experimental primary and metastatic tumors in vivo
Domains: Trypsin (PF00089), Kringle (PF00051), PAN_1 (PF00024)

Pathways
Acenocoumarol Action Pathway (SMP00269); Alteplase Action Pathway (SMP00280); Aminocaproic Acid Action Pathway (SMP00286); Anistreplase Action Pathway (SMP00281); Aprotinin Action Pathway (SMP00288); Ardeparin Action Pathway (SMP00275); Argatroban Action Pathway (SMP00276); Bivalirudin Action Pathway (SMP00277); Coagulation (SMP00586); Dicoumarol Action Pathway (SMP00656); Dicumarol Action Pathway (SMP00270); Enoxaparin Action Pathway (SMP00272); Fondaparinux Action Pathway (SMP00273); Heparin Action Pathway (SMP00274); Lepirudin Action Pathway (SMP00278); Phenindione Action Pathway (SMP00655); Phenprocoumon Action Pathway (SMP00271); Reteplase Action Pathway (SMP00285); Streptokinase Action Pathway (SMP00282); Tenecteplase Action Pathway (SMP00283); Tranexamic Acid Action Pathway (SMP00287); Urokinase Action Pathway (SMP00284); Warfarin Action Pathway (SMP00268); Ximelagatran Action Pathway (SMP00279)

Associated metabolites
Tranexamic Acid (PMID 10400410, 10625440, 10673876, 10959704, 12115473, 11752352); Fibrin

Gene Ontology
Function: peptidase activity; peptidase activity, acting on l-amino acid peptides; endopeptidase activity; serine-type endopeptidase activity; catalytic activity; hydrolase activity
Process: regulation of body fluid levels; hemostasis; blood coagulation; metabolic process; multicellular organismal process; macromolecule metabolic process; proteolysis; protein metabolic process

References
PMID 14574404, PMID 15489334, PMID 18780401, PMID 2143188, PMID 2318848, PMID 3030813, PMID 122932, PMID 6148961, PMID 126863, PMID 142009, PMID 4694729, PMID 4240117, PMID 6919539, PMID 6094526, PMID 9201958, PMID 3356193, PMID 9054441, PMID 7525077, PMID 9102221, PMID 9548733, PMID 10889192, PMID 16043488, PMID 1657148, PMID 1657149, PMID 8054447, PMID 8611560, PMID 15299951, PMID 9783753, PMID 9521645, PMID 10656799, PMID 11350170, PMID 12054798, PMID 12456874, PMID 15211511, PMID 2157850, PMID 8181475, PMID 8181476, PMID 8652577, PMID 9305949, PMID 1986355, PMID 8392398, PMID 6216475, PMID 6238949, PMID 1427790, PMID 9242524, PMID 9858247, PMID 10233898